Nitrate reduction (assimilation) in Salmonella gallinarum (strain 287/91 / NCTC 13346)

Class: Nitrogen metabolism

Member: Cytochrome c-552, gene nrfA (SG4121), UniProt B5R941, EC 1.7.2.2
  6 Fe(III)-[cytochrome c] + NH4(+) + 2 H2O = 6 Fe(II)-[cytochrome c] + nitrite + 8 H(+) [RHEA:13089]
  Cofactors: Ca(2+), heme c
  Location: Periplasm
  Function: Catalyzes the reduction of nitrite to ammonia, consuming six electrons in the process.
  Evidence for the pathway: by sequence model
